Curated chemical-gene interactions, Comparative Toxicogenomics Database
Organism: organism not stated

Interactions in context:
- [SOD2 protein results in decreased abundance of Superoxides] which results in decreased oxidation of the compound (PMID 16910777)
- SOD2 protein results in increased metabolism of the compound (PMID 16910777)

Compound: dihydroethidium (MeSH C067883)
